1-O-Acetyllycorine
KEGG compound C12166

## Properties
  Formula: C18H19NO5
  Exact mass: 329.1263
  Mol weight: 329.35

## Cross-references
  PubChem: 14313
  ChEBI: 31045
  KNApSAcK: C00024351
  J-GLOBAL: J1.335.542H
